Caption: Autophagy control by stress stimulated ABA and ethylene signaling. Autophagy genes can be transcriptionally activated by ABA and ethylene signaling during nutrient starvation as well as environmental stress. On the left, the figure shows how ABA signaling is modified under stress. The right column shows the signaling pathway, leading to ethylene mediated stimulation of autophagy activity. Abbreviations: ATG8: Autophagy-related protein 8; COST1: Constitutively stressed 1, a protein attenuating autophagy by interacting with the autophagy adaptor protein ATG8E; RAPTOR: Regulatory-associated protein of TOR, an adaptor protein; TOR: Target of rapamycin, a serine/threonine protein kinase; TSPO: An 18 kDa translocator protein required to alter the autophagy-lysosomal pathway.
Paper: From Soil Amendments to Controlling Autophagy: Supporting Plant Metabolism under Conditions of Water Shortage and Salinity. Hans-Werner Koyro, et al. Plants (Basel). 2022 Jul;11(13):1654. PMC9269222, F7
Pathway figure: From Soil Amendments to Controlling Autophagy: Supporting Plant Metabolism under Conditions of Water Shortage and Salinity
